Target: SPINT2
Organism: Homo sapiens
Identifier: O43291
Protein name: Kunitz-type protease inhibitor 2

Regulation collected from pathway and interaction resources:
AR (Androgen receptor) induces transcription of SPINT2 [ExTRI, HTRIdb; PMID 9719026, 20610535]

Intercellular roles and location: cell surface, ecm, extracellular, intracellular, plasma membrane, plasma membrane transmembrane, transmembrane